MNXR200184: reaction in the MetaNetX namespace

Reaction: FADH2 (MNXM1105762) + 2-allylmalonyl-[TcsA polyketide synthase] (MNXM1562597) + 2 H(+) (MNXM1) = FAD (MNXM1364149) + 2-carboxypentanoyl-[TcsA polyketide synthase] (MNXM1562598)
Mass and charge balanced.
Compounds:
- FADH2 (MNXM1105762; chebi:58307), C27H33N9O15P2, charge -2, SMILES CC1=CC2=C(C=C1C)N(C[C@H](O)[C@H](O)[C@H](O)COP(=O)([O-])OP(=O)([O-])OC[C@H]1O[C@@H](N3C=NC4=C3N=CN=C4N)[C@H](O)[C@@H]1O)C1=C(N2)C(=O)NC(=O)N1
- 2-allylmalonyl-[TcsA polyketide synthase] (MNXM1562597; metacycM:2-Carboxypent-4-enoyl-TcsA-PKS), C20H30N3O11PS*2, charge -2, SMILES [*]N[C@@H](COP(=O)([O-])OCC(C)(C)[C@@H](O)C(=O)NCCC(=O)NCCSC(=O)C(CC=C)C(=O)[O-])C([*])=O
- H(+) (MNXM1; mnx:PROTON), H, charge 1, SMILES [H+]
- FAD (MNXM1364149; chebi:57692), C27H33N9O15P2, charge 0, SMILES CC1=CC2=C(C=C1C)N(C[C@H](O)[C@H](O)[C@H](O)COP(=O)(O)OP(=O)(O)OC[C@H]1O[C@@H](N3C=NC4=C3N=CN=C4N)[C@H](O)[C@@H]1O)C1=NC(=O)NC(=O)C1=N2
- 2-carboxypentanoyl-[TcsA polyketide synthase] (MNXM1562598; metacycM:2-Carboxypentanoyl-TcsA-PKS), C20H32N3O11PS*2, charge -2, SMILES [*]N[C@@H](COP(=O)([O-])OCC(C)(C)[C@@H](O)C(=O)NCCC(=O)NCCSC(=O)C(CCC)C(=O)[O-])C([*])=O

The same reaction in each source database:
- MetaCyc RXN-23645: 2-carboxypentanoyl-[TcsA polyketide synthase] + FAD + H+ => 2-allylmalonyl-[TcsA polyketide synthase] + FADH2
